Organism: Actinobacillus pleuropneumoniae serotype 5b (strain L20)

Regulator: Arginine repressor, gene argR (APL_1295), UniProt A3N1U5
  Location: Cytoplasm
  Function: Regulates arginine biosynthesis genes.

Sub-pathway: L-arginine from L-ornithine and carbamoyl phosphate
Step 1 of 3: Ornithine carbamoyltransferase, gene argF (APL_1317), UniProt A3N1W5, EC 2.1.3.3
  carbamoyl phosphate + L-ornithine = L-citrulline + phosphate + H(+) [RHEA:19513]
  Location: Cytoplasm
  Function: Reversibly catalyzes the transfer of the carbamoyl group from carbamoyl phosphate (CP) to the N(epsilon) atom of ornithine (ORN) to produce L-citrulline.
  Evidence for the pathway: by sequence model
Step 3 of 3: Argininosuccinate lyase, gene argH (APL_1179), UniProt A3N1I1, EC 4.3.2.1
  2-(N(omega)-L-arginino)succinate = fumarate + L-arginine [RHEA:24020]
  Location: Cytoplasm
  Evidence for the pathway: by sequence model

Sub-pathway: N(2)-acetyl-L-ornithine from L-glutamate
Step 1 of 4: Amino-acid acetyltransferase, gene argA (APL_0698), UniProt A3N062, EC 2.3.1.1
  L-glutamate + acetyl-CoA = N-acetyl-L-glutamate + CoA + H(+) [RHEA:24292]
  Location: Cytoplasm
  Evidence for the pathway: by sequence model
Step 2 of 4: Acetylglutamate kinase, gene argB (APL_0243), UniProt A3MYW5, EC 2.7.2.8
  N-acetyl-L-glutamate + ATP = N-acetyl-L-glutamyl 5-phosphate + ADP [RHEA:14629]
  Location: Cytoplasm
  Function: Catalyzes the ATP-dependent phosphorylation of N-acetyl-L-glutamate.
  Evidence for the pathway: by sequence model

Pathway: L-arginine biosynthesis (amino-acid biosynthesis) in Actinobacillus pleuropneumoniae serotype 5b (strain L20).
